Sophoraflavonoloside (cpd09265) in ModelSEED biochemistry

formula C27H28O16, charge -2, mass 610.0; SMILES O=c1c(O[C@@H]2O[C@H](CO)[C@@H](O)[C@H](O)[C@H]2O[C@@H]2O[C@H](CO)[C@@H](O)[C@H](O)[C@H]2O)c(-c2ccc(O)cc2)oc2cc([O-])cc([O-])c12; InChIKey LKZDFKLGDGSGEO-UJECXLDQSA-L

Synonyms: Kaempferol 3-O-beta-D-glucosyl-(1->2)-beta-D-glucoside; Kaempferol 3-O-beta-D-sophoroside; Kaempferol-3-O-beta-D-sophoroside

KEGG C12634

Formed in:
- UDP-glucose + Kaempferol 3-O-glucoside <=> UDP + H+ + Sophoraflavonoloside (rxn04619, EC 2.4.1.239)
Consumed in:
- UDP-glucose + Sophoraflavonoloside <=> UDP + H+ + Kaempferol 3-sophorotrioside (rxn04620, EC 2.4.1.240)